MNXR113034: (2E,6E)-farnesyl-diphosphate diphosphate-lyase [(E)-gamma-bisabolene-forming]

Reaction: diphosphate (MNXM11) + (E)-gamma-bisabolene (MNXM4924) = (2E,6E)-farnesyl diphosphate (MNXM1363833)
Mass and charge balanced.
EC numbers: 4.2.3.59 ((E)-gamma-bisabolene synthase)

The same reaction in each source database:
- KEGG R09619 ((2E,6E)-farnesyl-diphosphate diphosphate-lyase [(E)-gamma-bisabolene-forming]): trans,trans-Farnesyl diphosphate <=> (E)-gamma-Bisabolene + Diphosphate
- MetaCyc RXN-8549: (2E,6E)-farnesyl diphosphate => (E) gamma-bisabolene + diphosphate
- Rhea 28298: (2E,6E)-farnesyl diphosphate = (E)-gamma-bisabolene + diphosphate
- ModelSEED rxn16461 ((2E,6E)-farnesyl-diphosphate diphosphate-lyase [(E)-gamma-bisabolene-forming]; (E)-gamma-bisabolene synthase; R09619): Farnesyldiphosphate = PPi + H+ + (E)-gamma-Bisabolene
